enabled by PAH1 Scer
Organism: Saccharomyces cerevisiae S288C
Type: Gene Ontology causal activity model

Activities:
1. phosphatidate phosphatase activity, enabled by PAH1 [direct assay: PMID 35026226]
   occurs in: nuclear membrane [PMID 35026226]
   part of: triglyceride biosynthetic process [PMID 35026226]; phospholipid biosynthetic process [PMID 35026226]

Gene products: PAH1